Target: SRPK1
Organism: Homo sapiens
Identifier: Q96SB4
Protein name: SRSF protein kinase 1

Regulation collected from pathway and interaction resources:
SRPK1 (SRSF protein kinase 1) activates SRPK1 [HINT, HPRD, SIGNOR, iPTMnet; PMID 31641093, 10390541, 8208298, 22727668]
ATM (Serine-protein kinase ATM) acts on SRPK1 [PhosphoSite; PMID 22727668, 33808326]
CSNK2A1 (Casein kinase II subunit alpha) acts on SRPK1 [HPRD, PhosphoNetworks, PhosphoSite, iPTMnet, phosphoELM; PMID 12565829, 17081983]
CSNK2B (Casein kinase II subunit beta) acts on SRPK1 [HPRD, PhosphoSite, phosphoELM; PMID 12565829, 17081983]
CLK1 (Dual specificity protein kinase CLK1) activates SRPK1 [InnateDB, Wang; PMID 23602568]
CSNK2A2 (Casein kinase II subunit alpha') acts on SRPK1 [HPRD, PhosphoSite, iPTMnet, phosphoELM; PMID 12565829]
LIMK2 (LIM domain kinase 2) activates SRPK1 [SIGNOR; PMID 32859889]
Signalling regulators without a cited paper, each acts on SRPK1: ATR [PhosphoSite]
FOXP3 (Forkhead box protein P3) regulates transcription of SRPK1 [HTRIdb; PMID 20554955]
Small molecules without a cited paper, each acts on SRPK1: 216239 [CancerDrugsDB]
Phosphorylation at Ser33 by SRPK1 [HPRD, PhosphoSite, SIGNOR; PMID 22727668]
Phosphorylation at Ser51 by CSNK2A1 [HPRD, KEA, PhosphoNetworks, PhosphoSite, phosphoELM; PMID 12565829, 17081983]; CSNK2B [HPRD, KEA, PhosphoSite, phosphoELM; PMID 12565829, 17081983]; CSNK2A2 [HPRD, PhosphoSite, phosphoELM]
Phosphorylation at Ser222 by CSNK2A1 [KEA, phosphoELM; PMID 12565829, 17081983]; CSNK2B [KEA; PMID 12565829, 17081983]
Phosphorylation at Ser309 by SRPK1 [HPRD, PhosphoSite, SIGNOR, phosphoELM; PMID 22727668]
Phosphorylation at Thr326 by SRPK1 [PhosphoSite, SIGNOR; PMID 22727668]; ATR [PhosphoSite]; ATM [PhosphoSite]
Phosphorylation at Ser408 by ATR [PhosphoSite]; ATM [PhosphoSite]
Phosphorylation at Ser555 by CSNK2A1 [KEA, PhosphoNetworks, PhosphoSite, phosphoELM; PMID 12565829]; CSNK2B [KEA, PhosphoSite, phosphoELM; PMID 12565829]; CSNK2A2 [PhosphoSite, phosphoELM]
Phosphorylation at Ser587 by SRPK1 [PhosphoSite]
Phosphorylation at Ser726 by CSNK2A1 [KEA, phosphoELM; PMID 12565829]; CSNK2B [KEA; PMID 12565829]
Binding partners, no direction known: ARL6IP4 [HINT, InnateDB; PMID 23602568, 33961781]; CDK7 [HINT, InnateDB; PMID 23602568, 32707033]; DGCR8 [HINT, IntAct, Lit-BM-17; PMID 23602568, 33961781]; DHX8 [HINT, InnateDB, IntAct; PMID 23602568, 33961781]; IKBKG [InnateDB, Lit-BM-17; PMID 20098747]; KRR1 [HINT, InnateDB; PMID 23602568, 32707033]; LUC7L [HINT, InnateDB, IntAct; PMID 23602568, 33961781]; LUC7L2 [HINT, InnateDB, IntAct; PMID 23602568, 32707033, 33961781]; PRPF38A [HINT, InnateDB, IntAct, Lit-BM-17; PMID 23602568, 32707033, 22365833]; PTK2 [HINT, InnateDB; PMID 23602568, 32707033]; RBM39 [HINT, InnateDB, IntAct; PMID 23602568, 32707033, 35271311]; RNPS1 [HINT, IntAct, Lit-BM-17, SPIKE; PMID 17353931, 23602568, 32707033, 33961781, 17145710]; SRPK2 [HINT, IntAct; PMID 21157427, 32707033, 33961781]; SRPK3 [HINT, InnateDB, IntAct; PMID 23602568, 32707033]; SRSF10 [HINT, InnateDB; PMID 23602568, 34316707]; SRSF7 [HINT, InnateDB, IntAct; PMID 23602568, 33961781]; USP39 [HINT, InnateDB; PMID 23602568, 32707033]; ZRSR2 [HINT, InnateDB, IntAct; PMID 23602568, 33961781]

Intercellular roles and location: intracellular, receptor